Caption: Proposed mechanism of action for the anticancer activity of C1 and/or C3 against A375 human melanoma cancer cells. The oxidative stress caused by these complexes results in the high-value production of ROS. The ROS overproduction induces the activation of the intrinsic apoptotic pathway due to changes in the mitochondrial potential. The mitochondrial damage results in cytochrome C release in the cytosol and subsequently level of procaspases 9 and 3 increases. Moreover, apoptosis via the intrinsic pathway can be induced by the tumor suppressor p53 that activates Bax in response to DNA damage.
Paper: Novel Tl(III) complexes containing pyridine-2,6-dicarboxylate derivatives with selective anticancer activity through inducing mitochondria-mediated apoptosis in A375 cells. Sara Abdolmaleki, et al. Sci Rep. 2021;11:15699. PMC8333620, F11
Pathway figure: Novel Tl(III) complexes containing pyridine-2,6-dicarboxylate derivatives with selective anticancer activity through inducing mitochondria-mediated apoptosis in A375 cells
